Organism: Rattus norvegicus
Source: miRTarBase
Content: experimentally tested microRNA to target interactions; genes are those of the organism named

Repressed targets with strong evidence (5):
- Dapk1 (death associated protein kinase 1): Immunoprecipitaion (IP), Luciferase reporter assay, qRT-PCR, Western blotting (site GGGUGAUUUUAUGAUCAGUGUUG); PMID 34012592
- Hmgb1 (high mobility group box 1): Luciferase reporter assay, qRT-PCR, Western blot; PMID 26398163
- Igf2bp2 (insulin-like growth factor 2 mRNA binding protein 2): Luciferase reporter assay, qRT-PCR, Western blot; PMID 27796156
- Rhoa (ras homolog family member A): Luciferase reporter assay, qRT-PCR; PMID 26453334
- Zeb2 (zinc finger E-box binding homeobox 2): In situ hybridization, qRT-PCR, Western blot; PMID 22012804

microRNA: rno-miR-141-3p
